Contextual fear extinction signaling pathway
PSD-95-nNOS Coupling Regulates Contextual Fear Extinction in the Dorsal CA3. Cheng-Yun Cai, et al. Sci Rep. 2018;8:12775. PMC6109109, F7

A model of signaling pathway whereby NMDARs activation and it-mediated PSD-95-nNOS interaction differently regulate contextual fear extinction.

Automatic matches of the figure's words to Homo sapiens gene names (unchecked): NTRK2, DLG4, GRIN3A, GRIN2D, GRIN2B, GRIN3B, BDNF, GRIN2C, GRIN1, GRIN2A
